Events in order:
1. Molecular initiating event: Inhibition, Mitochondrial Electron Transport Chain Complexes [molecular level]
2. Key event: Increase, Oxidative Stress [molecular level]
3. Key event: Increase, Mitochondrial dysfunction [cellular level]
4. Key event: Increase, Cytotoxicity (renal tubular cell) [cellular level]
5. Adverse outcome: Occurrence, Kidney toxicity [organ level]

Causal links:
- Inhibition, Mitochondrial Electron Transport Chain Complexes -> Increase, Oxidative Stress (adjacent)
- Increase, Oxidative Stress -> Increase, Mitochondrial dysfunction (adjacent)
- Increase, Mitochondrial dysfunction -> Increase, Cytotoxicity (renal tubular cell) (adjacent)
- Increase, Cytotoxicity (renal tubular cell) -> Occurrence, Kidney toxicity (adjacent)

Name: Inhibition of mitochondrial electron transport chain (ETC) complexes leading to kidney toxicity
Adverse outcome pathway 437, AOP-Wiki. Short name: Inhibition of Mt-ETC complexes leading to kidney toxicity
OECD status: Under Development

Domain of applicability:
The inhibition of mitochondrial electron transport chain can occur in any eukaryotic cell.

Known modulating factors:
Modulating Factor (MF) | Influence or Outcome | KER(s) involved
| |